Eugenol
Mus musculus, Comparative Toxicogenomics Database, MeSH D005054

Eugenol results in increased expression of mRNA:
- Il6, Pik3r1, Pparg, Slc2a4, Tnf (PMID 21870829)
- Dnase2a, Egfr, Gadd45b (PMID 15618236)
- Bax, Trp53 (PMID 20537511)
- Bdnf, Mt3 (PMID 15157811)
- Hmox1, Txnrd1 (PMID 23445166)

Eugenol results in decreased expression of mRNA:
- Cish, Inhba (PMID 15618236)
- Fasn, Hmgcr (PMID 21870829)
- Ctnnb1 (PMID 31926151)

Eugenol results in decreased expression of protein:
- Epcam, Notch1, Pou5f1 (PMID 31926151)
- Egfr (PMID 15618236)
- Hras (PMID 20537511)

Eugenol results in increased secretion of protein:
- Ccl2, Ifng, Il2, Il6 (PMID 22245253)

Eugenol results in increased expression of protein:
- Il2, Il4ra (PMID 22381623)
- Trp53 (PMID 20537511)

Eugenol results in increased activity of protein:
- Or5d18 (PMID 12767924)
- Trpv3 (PMID 16617338)

Eugenol results in increased cleavage of protein:
- Casp3 (PMID 20537511)

Eugenol results in increased expression of protein modified form:
- Casp3 (PMID 20537511)

Eugenol binds to protein:
- Or5d18 (PMID 14685265)

Interactions in context:
- Eugenol inhibits the reaction [Methylnitronitrosoguanidine results in decreased expression of APAF1 protein] (PMID 20434464)
- Eugenol inhibits the reaction [Methylnitronitrosoguanidine results in decreased expression of BAD mRNA] (PMID 20434464)
- Eugenol inhibits the reaction [Methylnitronitrosoguanidine results in decreased expression of BAX mRNA] (PMID 20434464)
- Eugenol inhibits the reaction [Methylnitronitrosoguanidine results in decreased expression of BAX protein] (PMID 20434464)
- Eugenol inhibits the reaction [[9,10-Dimethyl-1,2-benzanthracene co-treated with Croton Oil] results in increased expression of BCL2 mRNA] (PMID 20537511)
- Eugenol inhibits the reaction [[9,10-Dimethyl-1,2-benzanthracene co-treated with Croton Oil] results in increased expression of BCL2 protein] (PMID 20537511)
- Eugenol inhibits the reaction [Methylnitronitrosoguanidine results in increased expression of BCL2 mRNA] (PMID 20434464)
- Eugenol inhibits the reaction [Methylnitronitrosoguanidine results in increased expression of BCL2 protein] (PMID 20434464)
- Eugenol inhibits the reaction [Methylnitronitrosoguanidine results in increased expression of BCL2L1 mRNA] (PMID 20434464)
- Eugenol inhibits the reaction [Methylnitronitrosoguanidine results in decreased expression of BID mRNA] (PMID 20434464)
- Eugenol inhibits the reaction [Methylnitronitrosoguanidine results in decreased expression of CASP3 mRNA] (PMID 20434464)
- Eugenol inhibits the reaction [Methylnitronitrosoguanidine results in decreased expression of CASP3 protein] (PMID 20434464)
- Eugenol inhibits the reaction [Methylnitronitrosoguanidine results in decreased expression of CASP9 protein] (PMID 20434464)
- Eugenol inhibits the reaction [9,10-Dimethyl-1,2-benzanthracene results in increased expression of CDKN1A protein] (PMID 20043298)
- Eugenol results in decreased expression of and affects the phosphorylation of and affects the localization of CTNNB1 protein (PMID 31926151)
- Eugenol inhibits the reaction [Lipopolysaccharides results in increased expression of CXCL1 mRNA] (PMID 12963494)
- Eugenol inhibits the reaction [Methylnitronitrosoguanidine results in decreased expression of CYCS mRNA] (PMID 20434464)
- Eugenol inhibits the reaction [Methylnitronitrosoguanidine results in decreased expression of CYCS protein] (PMID 20434464)
- [[Eugenol results in increased activity of OR5D18 protein] which results in increased abundance of Cyclic AMP] which results in increased expression of EGR1 mRNA (PMID 12767924)
- [Methoxychlor co-treated with Eugenol] results in increased expression of IFNG protein (PMID 20920556)
- [Parathion co-treated with Eugenol] results in increased expression of IFNG protein (PMID 20920556)
- [Eugenol co-treated with Acetylcysteine] inhibits the reaction [Nicotine results in decreased secretion of IL10 protein] (PMID 21237301)
- Eugenol inhibits the reaction [Nicotine results in decreased expression of IL10 mRNA] (PMID 21237301)
- Eugenol inhibits the reaction [Nicotine results in increased secretion of [IL12A protein co-treated with IL12B protein]] (PMID 21237301)
- Eugenol inhibits the reaction [Nicotine results in increased expression of IL12B mRNA] (PMID 21237301)
- Eugenol inhibits the reaction [Lipopolysaccharides results in increased expression of IL1B mRNA] (PMID 12963494)
- Eugenol inhibits the reaction [Lipopolysaccharides results in increased expression of IL1B protein] (PMID 12963494)
- Eugenol inhibits the reaction [[Tetradecanoylphorbol Acetate co-treated with 9,10-Dimethyl-1,2-benzanthracene] results in increased secretion of IL6 protein] (PMID 20043298)
- Eugenol inhibits the reaction [[9,10-Dimethyl-1,2-benzanthracene co-treated with Croton Oil] results in increased expression of MYC protein] (PMID 20537511)
- Eugenol inhibits the reaction [Lipopolysaccharides results in increased phosphorylation of and results in increased degradation of NFKBIA protein] (PMID 12963494)
- Eugenol inhibits the reaction [[Tetradecanoylphorbol Acetate co-treated with 9,10-Dimethyl-1,2-benzanthracene] results in increased expression of NFKBIA protein modified form] (PMID 20043298)
- Eugenol inhibits the reaction [Nicotine results in increased expression of NOS2 mRNA] (PMID 21237301)
- Eugenol inhibits the reaction [[Tetradecanoylphorbol Acetate co-treated with 9,10-Dimethyl-1,2-benzanthracene] results in increased expression of NOS2 protein] (PMID 20043298)
- Eugenol inhibits the reaction [Tetradecanoylphorbol Acetate results in increased expression of NOS2 protein] (PMID 20043298)
- Eugenol binds to and results in increased activity of OR5D18 protein (PMID 15716417, 19723634)
- [Eugenol binds to and results in increased activity of OR5D18 protein] which results in increased abundance of Cyclic AMP (PMID 15716417)
- [Eugenol binds to and results in increased activity of OR5D18 protein] which results in increased transport of Calcium (PMID 15716417)
- [Eugenol binds to OR5D18 protein] which results in increased transport of Calcium (PMID 14685265)
- [Eugenol results in increased activity of OR5D18 protein] which results in increased abundance of Cyclic AMP (PMID 12767924)
- isomethyleugenol inhibits the reaction [[Eugenol binds to OR5D18 protein] which results in increased transport of Calcium] (PMID 14685265)
- Eugenol affects the reaction [Methylnitronitrosoguanidine affects the cleavage of PARP1 protein] (PMID 20434464)
- Eugenol inhibits the reaction [[9,10-Dimethyl-1,2-benzanthracene co-treated with Tetradecanoylphorbol Acetate] results in increased expression of PCNA protein] (PMID 20043298)
- bisphenol A diglycidyl ether inhibits the reaction [Eugenol analog binds to and results in increased activity of PPARG protein] (PMID 20064974)
- Eugenol analog binds to and results in increased activity of PPARG protein (PMID 20064974)
- Eugenol inhibits the reaction [Lipopolysaccharides results in increased expression of and results in increased activity of PTGS2 protein] (PMID 12757841)
- Eugenol inhibits the reaction [[Lipopolysaccharides results in increased expression of and results in increased activity of PTGS2 protein] which results in increased abundance of Dinoprostone] (PMID 12757841)
- Eugenol inhibits the reaction [[Lipopolysaccharides results in increased expression of and results in increased activity of PTGS2 protein] which results in increased metabolism of Arachidonic Acid] (PMID 12757841)
- Eugenol inhibits the reaction [Lipopolysaccharides results in increased expression of PTGS2 mRNA] (PMID 12757841, 16101137)
- Eugenol inhibits the reaction [[Tetradecanoylphorbol Acetate co-treated with 9,10-Dimethyl-1,2-benzanthracene] results in increased expression of PTGS2 protein] (PMID 20043298)
- Eugenol inhibits the reaction [Tetradecanoylphorbol Acetate results in increased expression of PTGS2 protein] (PMID 20043298)
- Eugenol inhibits the reaction [[Tetradecanoylphorbol Acetate co-treated with 9,10-Dimethyl-1,2-benzanthracene] results in increased expression of RELA protein] (PMID 20043298)
- SULT1C1 protein results in increased sulfation of Eugenol (PMID 9560327)
- Eugenol inhibits the reaction [Bacterial Toxins results in increased secretion of TNF protein] (PMID 20639367)
- Eugenol inhibits the reaction [Lipopolysaccharides results in increased expression of TNF mRNA] (PMID 12963494)
- Eugenol inhibits the reaction [Lipopolysaccharides results in increased expression of TNF protein] (PMID 12963494)
- Eugenol inhibits the reaction [Nicotine results in increased expression of TNF mRNA] (PMID 21237301)
- Eugenol inhibits the reaction [Nicotine results in increased secretion of TNF protein] (PMID 21237301)
- Eugenol inhibits the reaction [[Tetradecanoylphorbol Acetate co-treated with 9,10-Dimethyl-1,2-benzanthracene] results in increased secretion of TNF protein] (PMID 20043298)
- [Methoxychlor co-treated with Eugenol] results in increased expression of TNF protein (PMID 20920556)
- [Parathion co-treated with Eugenol] results in increased expression of TNF protein (PMID 20920556)
- Eugenol promotes the reaction [9,10-Dimethyl-1,2-benzanthracene results in increased expression of TRP53 protein] (PMID 20043298)
- [Eugenol results in increased activity of TRPV3 protein] which results in increased transport of Calcium (PMID 16617338)

Effects on cell and tissue processes:
- Eugenol results in increased negative regulation of cell population proliferation, in Cell Line, Tumor (PMID 31926151)
- Eugenol results in increased negative regulation of mitotic cell cycle, in Cell Line, Tumor (PMID 31926151)
- Eugenol results in increased negative regulation of protein localization to nucleus, in Cell Line, Tumor (PMID 31926151)
- [Eugenol results in increased negative regulation of protein localization to nucleus] which affects the localization of CTNNB1 protein, in Cell Line, Tumor (PMID 31926151)
- Eugenol results in increased positive regulation of apoptotic DNA fragmentation, in Cell Line, Tumor (PMID 31926151)
- Eugenol results in increased positive regulation of lymphocyte proliferation, in Lymph Nodes, Lymphocytes (PMID 20677212)
